Text mining of the figure suggests these Homo sapiens genes: COL6A1, COL6A2, COL6A3, COL6A5, COL6A6, COL7A1, COL8A1, COL8A2, COL9A1, COL9A2, COL9A3, COL10A1, COL11A1, COL11A2, COL12A1, COL13A1, COL14A1, COL15A1, COL16A1, COL17A1, COL18A1, COL19A1, COL20A1, COL21A1, COL22A1, COL23A1, COL24A1, COL25A1, COL26A1, COL27A1, COL28A1, COL1A1, COL1A2, COL4A1, COL4A2, COL4A3, COL4A4, COL4A5, COL4A6, COL5A1, COL5A2, COL5A3, CCN2, ACTA1, SMAD3, TGFB1, TGFB2, TGFB3, HIF1A, EPAS1, HIF3A, ARNT, ARNT2, BMAL1, GABPA, NFE2L2, AKT1, AKT2, AKT3, GSK3B, SERPINE1

Caption: Roxadustat reduces fibrosis. Far-left: Roxadustat inhibits the expression of TGF-β and p-Smad3, and reduces the levels of collagen, α-SMA and Ctgf, thereby alleviating pulmonary fibrosis. Left: Roxadustat upregulates HIF, promotes the regeneration of renal tubular structures, and alleviates renal fibrosis. Middle: Roxadustat upregulates HIF, promotes the Akt/GSK-3β/Nrf2 pathway, reduces ferroptosis and inflammation, and thereby reduces the production of fibrotic proteins and renal fibrosis. Right: Roxadustat upregulates HIF, which may upregulate the expression of pro-fibrotic genes (Pai-1 and Ctgf), but does not significantly promote renal fibrosis in the later stages of disease.
Paper: Roxadustat: Not just for anemia. Xiaoyu Zhu, et al. Front Pharmacol. 2022;13:971795. PMC9465375, F3
Pathway figure: Roxadustat: Not just for anemia
